CD38: innate immunity interactions
Curated in InnateDB. Organism: Homo sapiens.

- CD38 interacts with IRF1 (transcriptional regulation; CD38 dna). chromatin immunoprecipitation assays, smooth muscle cell, tracheal smooth muscle, PMID 17947510